MNXR172102: thermospermine synthase

Reaction: N4-Aminopropylthermine + S-methyl-5'-thioadenosine = Mitsubishine + S-adenosyl 3-(methylsulfanyl)propylamine
Not balanced or not checked.
EC numbers: 2.5.1.79 (thermospermine synthase)

The same reaction in each source database:
- SABIO-RK 14206: S-Adenosylmethioninamine + Mitsubishine = 5'-Deoxy-5'-(methylthio)adenosine + N4-Aminopropylthermine
